Prolyl 4-hydroxylase (Prolyl 4-hydroxylase subunit alpha-3, P4HA3, UniProt Q7Z4N8)

Organism: Homo sapiens
EC: 1.14.11.2
Copies in the complex: 2

Function
Catalyzes the post-translational formation of 4-hydroxyproline in -Xaa-Pro-Gly- sequences in collagens and other proteins.

Reactions catalysed
L-Proline + Oxoglutaric acid + Oxygen => 4-Hydroxyproline + Succinic acid + Carbon dioxide

Regulation
Succinic acid activates (+) Prolyl 4-hydroxylase
Succinic acid inhibits (-) Prolyl 4-hydroxylase
Prolyl 4-hydroxylase activates (+) hypoxia-inducible factor-1α